Valine, leucine, and isoleucine metabolism in Homo sapiens
Subsystem of Recon3D flux-consistent model, a genome-scale metabolic model of Homo sapiens, version 3.01. It holds 45 reactions and 41 genes.

1. 2-Methylpropanoyl Coenzyme A:Enzyme N6- (Dihydrolipoyl)Lysine S- (2-Methylpropanoyl)Transferase Valine, Leucine And Isoleucine Degradation, EC 2.3.1.168
   CoA + S-(2-Methylpropanoyl)-Dihydrolipoamide -> Isobutyryl Coenzyme A + Dihydrolipoamide  (mitochondrion)
   Genes: DBT
   Evidence: PMID 10966480, 1429740, 1943690, 7963542

2. Acyl Coenzyme A Dehydrogenase (Isobutyryl Coenzyme A), Mitochondrial, EC 1.3.99.12
   FAD + Isobutyryl Coenzyme A -> FADH2 + 2-Methylprop-2-Enoyl Coenzyme A  (mitochondrion)
   Genes: ACADM or ACAD8
   Evidence: PMID 11013134

3. 3-Hydroxyacyl Coenzyme A Dehydratase (3-Hydroxyisobutyryl Coenzyme A), Mitochondrial, EC 4.2.1.17
   H2O + 2-Methylprop-2-Enoyl Coenzyme A <-> (S)-3-Hydroxyisobutyryl Coenzyme A  (mitochondrion)
   Genes: ECHS1 or (HADHA and HADHB)
   Evidence: PMID 9073515
   Note: MM. based on assigned short chain enoyl-CoA hydratase activity

4. 3-Hydroxyisobutyryl Coenzyme A Hydrolase, Mitochondrial, EC 3.1.2.4
   H2O + (S)-3-Hydroxyisobutyryl Coenzyme A -> H+ + CoA + 3-Hydroxy-2-Methylpropanoate  (mitochondrion)
   Evidence: PMID 8824301

5. 3-Hydroxyisobutyrate Dehydrogenase, Mitochondrial, EC 1.1.1.31
   NAD+ + 3-Hydroxy-2-Methylpropanoate <-> H+ + NADH + 2-Methyl-3-Oxopropanoate  (mitochondrion)
   Genes: HIBADH
   Evidence: PMID 7527207

6. L-3-Aminoisobutyrate Transaminase, Mitochondrial, EC 2.6.19.4
   2-Methyl-3-Oxopropanoate + L-Glutamate <-> 2-Oxoglutarate + (S)-3-Aminoisobutyric Acid  (mitochondrion)
   Genes: ABAT or ABAT

7. Isoleucine Transaminase, Mitochondrial, EC 2.6.1.42
   2-Oxoglutarate + L-Isoleucine <-> L-Glutamate + 3-Methyl-2-Oxopentanoate  (mitochondrion)
   Genes: BCAT2
   Evidence: PMID 6933702, 9165094

8. 2-Oxoisovalerate Dehydrogenase (Acylating, EC 1.2.1, 1.2.1.25
   NAD+ + CoA + 3-Methyl-2-Oxopentanoate -> NADH + CO2 + 2-Methylbutanoyl Coenzyme A  (mitochondrion)
   Genes: (DBT) and (BCKDHB and BCKDHA) and (DLD) or (DBT) and (DLD) and (BCKDHB and BCKDHA)
   Evidence: PMID 1429740, 2914958

9. Acyl Coenzyme A Dehydrogenase (2-Methylbutanoyl Coenzyme A), Mitochondrial, EC 1.3.99.12
   2-Methylbutanoyl Coenzyme A + FAD -> 2-Methylcrotonoyl Coenzyme A + FADH2  (mitochondrion)
   Genes: ACADSB or ACADM
   Evidence: PMID 11013134

10. 2-Methylprop-2-Enoyl Coenzyme A (2-Methylbut-2-Enoyl Coenzyme A), Mitochondrial, EC 4.2.1.17
   H2O + 2-Methylcrotonoyl Coenzyme A <-> (2S,3S)-3-Hydroxy-2-Methylbutanoyl Coenzyme A  (mitochondrion)
   Genes: ECHS1 or (HADHA and HADHB)
   Evidence: PMID 9073515
   Note: MM. based on assigned short chain enoyl-CoA hydratase activity

11. 3-Hydroxyacyl Coenzyme A Dehydrogenase (2-Methylacetoacetyl Coenzyme A), Mitochondrial, EC 1.1.1.35
   NAD+ + (2S,3S)-3-Hydroxy-2-Methylbutanoyl Coenzyme A <-> H+ + NADH + 2-Methylacetoacetyl Coenzyme A  (mitochondrion)
   Genes: HSD17B10 or EHHADH or HADH
   Evidence: PMID 12872843
   Note: MM. inborn deficiency enzyme causes accumulation of substrate 3-hydroxy-2-methylbutyric acid

12. Acetyl Coenzyme A C-Acetyltransferase, Mitochondrial, EC 2.3.1.9
   CoA + 2-Methylacetoacetyl Coenzyme A <-> Acetyl Coenzyme A + Propanoyl Coenzyme A  (mitochondrion)
   Genes: ACAT1 or HADHB or ACAA2
   Evidence: PMID 676035
   Note: MM. 2-Methyl-3-acetoacetyl-CoA excreted into urine for patients with disease deficiency

13. Acetylation of Isoleucine
   Acetyl Coenzyme A + L-Isoleucine -> H+ + CoA + Acetyl Isoleucine (Chemspider Id: 9964364)  (mitochondrion)
   Evidence: PMID 24816252
   Note: metabolome data: actyl-threonine in blood. Similar activity as EC 2.3.1.1 - amino-acid N-acetyltransferase, localization in mitochondrial. One proton added to product side for mass and charge balance.

14. Acetylation of Leucine
   Acetyl Coenzyme A + L-Leucine -> H+ + CoA + N-Acetylleucine  (mitochondrion)
   Evidence: PMID 24816252
   Note: metabolome data: actyl-threonine in blood. Similar activity as EC 2.3.1.1 - amino-acid N-acetyltransferase, localization in mitochondrial. One proton added to product side for mass and charge balance.

15. Formation of 2-Methyl-3-Hydroxy-Butyrate
   H2O + (2S,3S)-3-Hydroxy-2-Methylbutanoyl Coenzyme A -> H+ + CoA + 2-Methyl-3-Hydroxy-Butyrate  (mitochondrion)
   Evidence: PMID 10755375, 1861461, 8487503
   Note: The formation of the normal urinary metabolite 3-hydroxy-2-methylbutanoic acid (HMBA), excreted in abnormally high amounts in beta-ketothiolase deficiency, is not absolutely clarified. Metabolic pathways involving this metabolite are isoleucine catabolism, as well as presumably beta-oxidation of fatty acids and ketogenesis. The latter two pathways are distinguishable in their enantioselectivity. Enantioselective analysis gives further information on interfering metabolic pathways and the selectivity of the enzyme(s) forming HMBA. Different ratios of the stereoisomers of HMBA in control urine s

16. (S)-2-Methylbutanoyl Coenzyme A:Acceptor 2, 3-Oxidoreductase Valine, Leucine And Isoleucine Degradation, EC 1.3.99.12
   2-Methylbutanoyl Coenzyme A + Ubiquinone-10 -> 2-Methylcrotonoyl Coenzyme A + Ubiquinol-10  (mitochondrion)
   Genes: (ACADM and ACADSB) or (ACADSB and ACADS)
   Evidence: PMID 6401712

17. Leucine Transaminase, Mitochondrial, EC 2.6.1.6
   2-Oxoglutarate + L-Leucine <-> L-Glutamate + 4-Methyl-2-Oxopentanoate  (mitochondrion)
   Genes: BCAT2
   Evidence: PMID 6933702, 9165094

18. 2-Oxoisovalerate Dehydrogenase (Acylating, EC 1.2.1, 1.2.1.25
   NAD+ + CoA + 4-Methyl-2-Oxopentanoate -> NADH + CO2 + Isovaleryl Coenzyme A  (mitochondrion)
   Genes: (DBT) and (BCKDHB and BCKDHA) and (DLD) or (DBT) and (DLD) and (BCKDHB and BCKDHA)
   Evidence: PMID 1429740, 2914958

19. Acyl Coenzyme A Dehydrogenase (Isovaleryl Coenzyme A), Mitochondrial, EC 1.3.99.10
   FAD + Isovaleryl Coenzyme A -> FADH2 + 3-Methylbut-2-Enoyl Coenzyme A  (mitochondrion)
   Genes: IVD
   Evidence: PMID 9214289

20. Methylcrotonoyl Coenzyme A Carboxylase, Mitochondrial, EC 6.4.1.4
   ATP + Bicarbonate + 3-Methylbut-2-Enoyl Coenzyme A -> H+ + ADP + Orthophosphate + Trans-3-Methylglutaconyl Coenzyme A  (mitochondrion)
   Genes: MCCC1 and MCCC2
   Evidence: PMID 11181649, 11406611

21. Methylglutaconyl Coenzyme A Hydratase (Reversible), Mitochondrial, EC 4.2.1.18
   H2O + Trans-3-Methylglutaconyl Coenzyme A <-> Hydroxymethylglutaryl Coenzyme A  (mitochondrion)
   Genes: AUH
   Evidence: PMID 12434311, 3082934

22. Formation of 3-Methyl-Glutaconate
   H2O + Trans-3-Methylglutaconyl Coenzyme A -> H+ + CoA + 3-Methyl-Glutaconate  (mitochondrion)
   Evidence: PMID 7603789
   Note: The branched-chain organic acid, 3-methylglutaconic acid, is an intermediate (as the CoA thioester) in the leucine degradative pathway as well as the mevalonate shunt, a pathway that links isoprenoid metabolism with mitochondrial acetyl-CoA metabolism. Because the majority of patients with abnormal 3-methylglutaconic aciduria or acidemia appear to have normal leucine metabolism, we have speculated that some patients with 3-methylglutaconic aciduria may have defects of polyisoprenoid or sterol biosynthesis leading to overflow of isoprenoid precursors to 3-methylglutaconate via the mevalonate sh

23. 3-Methylbutanoyl Coenzyme A: (Acceptor) 2, 3-Oxidoreductase Valine, Leucine And Isoleucine Degradation, EC 1.3.99.10
   Isovaleryl Coenzyme A + Ubiquinone-10 -> 3-Methylbut-2-Enoyl Coenzyme A + Ubiquinol-10  (mitochondrion)
   Genes: ACADM or IVD
   Evidence: PMID 3597357, 9214289

24. Valine Transaminase, Mitochondiral, EC 2.6.1.42
   2-Oxoglutarate + L-Valine <-> L-Glutamate + 3-Methyl-2-Oxobutanoate  (mitochondrion)
   Genes: BCAT2
   Evidence: PMID 6933702, 9165094

25. 2-Oxoisovalerate Dehydrogenase (Acylating, EC 1.2.1.25
   NAD+ + CoA + 3-Methyl-2-Oxobutanoate -> NADH + CO2 + Isobutyryl Coenzyme A  (mitochondrion)
   Genes: (DBT) and (BCKDHB and BCKDHA) and (DLD) or (DBT) and (DLD) and (BCKDHB and BCKDHA)
   Evidence: PMID 1429740, 2914958

26. 2-Methylpropanoyl Coenzyme A:Oxygen 2, 3-Oxidoreductase Valine, Leucine And Isoleucine Degradation, EC 1.3.99.2
   Isobutyryl Coenzyme A + Ubiquinone-10 -> 2-Methylprop-2-Enoyl Coenzyme A + Ubiquinol-10  (mitochondrion)
   Genes: ACADS
   Evidence: PMID 12855692, 3597357, 6401712, 6874697

27. (S)-3-Hydroxyisobutyryl Coenzyme A Hydro-Lyase Valine, Leucine And Isoleucine Degradation, EC 4.2.1.17
   H2O + 2-Methylprop-2-Enoyl Coenzyme A -> 3-Hydroxyisobutyryl Coenzyme A  (mitochondrion)
   Genes: HADHA and EHHADH and ECHS1
   Evidence: PMID 10671535, 12467702

28. Methylmalonate-Semialdehyde Dehydrogenase, EC 1.2.1.27
   NAD+ + CoA + 2-Methyl-3-Oxopropanoate -> NADH + CO2 + Propanoyl Coenzyme A  (mitochondrion)
   Genes: ALDH6A1
   Evidence: PMID 10947204, 1527093
   Note: TV Also converts propanal to propanoyl-CoA

29. Malonate-Semialdehyde Dehydrogenase (Acetylating), Mitochondrial, EC 1.2.1.18
   NAD+ + CoA + 2-Methyl-3-Oxopropanoate -> H+ + NADH + (R)-Methylmalonyl Coenzyme A  (mitochondrion)
   Evidence: PMID 1527093
   Note: MM. biochemical activity measured in rat, sequence similarity found in human

30. Methylmalonyl Coenzyme A Epimerase/Racemase, EC 5.1.99.1
   (R)-Methylmalonyl Coenzyme A <-> (S)-Methylmalonyl Coenzyme A  (mitochondrion)
   Genes: MCEE
   Evidence: PMID 11481338

31. Methylmalonyl Coenzyme A Decarboxylase, Mitochondrial, EC 4.1.1.9
   H+ + (S)-Methylmalonyl Coenzyme A -> CO2 + Propanoyl Coenzyme A  (mitochondrion)
   Genes: MLYCD
   Evidence: PMID 12123667, 12955715
   Note: JLR mitochondrial isoform - NCD

32. (S)-Methylmalonyl Coenzyme A Hydrolase, EC 3.1.2.17
   H2O + (S)-Methylmalonyl Coenzyme A <-> H+ + CoA + Methylmalonate  (mitochondrion)
   Evidence: PMID 3071714, 6885824

33. (S)-Methylmalonate Semialdehyde:NAD+ Oxidoreductase Valine, Leucine And Isoleucine Degradation, EC 1.2.1.3
   H2O + NAD+ + 2-Methyl-3-Oxopropanoate <-> 2 H+ + NADH + Methylmalonate  (mitochondrion)
   Genes: ALDH3A2 or ALDH2 or ALDH1B1 or ALDH9A1 or ALDH7A1
   Evidence: PMID 10947204, 10989432, 1527093, 16683190, 8120000, 8155713, 8634152, 9787093

34. Methylmalonyl Coenzyme A Mutase, EC 5.4.99.2
   (R)-Methylmalonyl Coenzyme A <-> Succinyl Coenzyme A  (mitochondrion)
   Genes: MMUT
   Evidence: PMID 8990001

35. 3-Oxoacid Coa-Transferase, EC 2.8.3.5
   Acetoacetate + Succinyl Coenzyme A -> Acetoacetyl Coenzyme A + Succinate  (mitochondrion)
   Genes: OXCT1 or OXCT2
   Evidence: PMID 10964512, 11756565

36. Glycine N-Acyltransferase, Phenylacetate, EC 2.3.1.13
   Glycine + Phenylacetyl Coenzyme A -> H+ + CoA + Phenylacetylglycine  (cytosol)
   Evidence: PMID 15764292, 7492634, 21167146
   Note: Acyl glycines are produced through the action of glycine N-acyltransferase (EC 2.3.1.13) which is an enzyme that catalyzes the chemical reaction:. acyl-CoA + glycine < -- > CoA + N-acylglycine. Phenylacetylglycine or PAG is a glycine conjugate of phenylacetic acid. Phenylacetic acid may arise from exposure to styrene (plastic) or through the consumption of fruits and vegetables. Phenylacetic acid is used in some perfumes, possessing a honey-like odour in low concentrations, and is also used in penicillin G production. PAG is a putative biomarker of phospholipidosis. Urinary PAG is elevated in 

37. Isoleucine Transaminase, EC 2.6.1.42
   2-Oxoglutarate + L-Isoleucine <-> L-Glutamate + 3-Methyl-2-Oxopentanoate  (cytosol)
   Genes: BCAT1
   Evidence: PMID 6933702, 9165094

38. Formation of 2-Hydroxy-3-Methyl-Valerate, EC 1.1.1.27
   H+ + NADH + 3-Methyl-2-Oxopentanoate <-> NAD+ + 2-Hydroxy-3-Methyl-Valerate  (cytosol)
   Genes: (LDHB and LDHA) or LDHAL6A or LDHC or LDHA or LDHC or UEVLD or LDHB or LDHAL6B
   Evidence: PMID 1429566
   Note: A common clinical finding in maple syrup urine disease (MSUD) is increased concentrations in plasma and urine of valine, leucine, and isoleucine and their branched chain 2-keto- and 2-hydroxy acid metabolites. This is the result of partial, intermittent, or complete loss of activity of one or more components making up the branched chain 2-ketoacid dehydrogenase (BCKD) complex. Restricted oxidative decarboxylation of 2-ketoisovaleric, 2-ketoisocaproic, and 2-keto-3-methylvaleric acids to isobutyryl-CoA, isovaleryl-CoA, and 2-methylbutyryl-CoA, respectively, causes the accumulation of these 2-ke

39. Leucine Transaminase, EC 2.6.1.6
   2-Oxoglutarate + L-Leucine <-> L-Glutamate + 4-Methyl-2-Oxopentanoate  (cytosol)
   Genes: BCAT1
   Evidence: PMID 6933702, 9165094

40. RE1266, EC 1.13.11
   Oxygen + 4-Methyl-2-Oxopentanoate -> H+ + CO2 + Beta-Hydroxy-Beta-Methylbutyrate  (cytosol)
   Evidence: PMID 11027593

41. Valine Transaminase, EC 2.6.1.42
   2-Oxoglutarate + L-Valine <-> L-Glutamate + 3-Methyl-2-Oxobutanoate  (cytosol)
   Genes: BCAT1
   Evidence: PMID 6933702, 9165094

42. Formation of 2-Hydroxy-Isovalerate, EC 1.1.1.27
   H+ + NADH + 3-Methyl-2-Oxobutanoate <-> NAD+ + 2-Hydroxy-Isovalerate  (cytosol)
   Genes: (LDHB and LDHA) or LDHAL6A or LDHC or LDHA or LDHC or UEVLD or LDHB or LDHAL6B
   Evidence: PMID 1429566
   Note: A common clinical finding in maple syrup urine disease (MSUD) is increased concentrations in plasma and urine of valine, leucine, and isoleucine and their branched chain 2-keto- and 2-hydroxy acid metabolites. This is the result of partial, intermittent, or complete loss of activity of one or more components making up the branched chain 2-ketoacid dehydrogenase (BCKD) complex. Restricted oxidative decarboxylation of 2-ketoisovaleric, 2-ketoisocaproic, and 2-keto-3-methylvaleric acids to isobutyryl-CoA, isovaleryl-CoA, and 2-methylbutyryl-CoA, respectively, causes the accumulation of these 2-ke

43. Formation of 3-Hydroxy-3-Methyl-Glutarate
   H2O + Hydroxymethylglutaryl Coenzyme A -> H+ + CoA + 3-Hydroxy-3-Methyl-Glutarate  (cytosol)
   Evidence: PMID 11755680, 20470824
   Note: 3-Hydroxy-3-methylglutaryl-CoA lyase deficiency is a rare autosomal recessive disorder with the cardinal manifestations of metabolic acidosis without ketonuria, hypoglycemia, and a characteristic pattern of elevated urinary organic acid metabolites, which include 3-hydroxy-3-methylglutaric, 3-methylglutaric, and 3-hydroxyisovaleric acids. Urinary levels of 3-methylcrotonylglycine may be increased. Dicarboxylic aciduria, hepatomegaly, and hyperammonemia may also be observed. Presenting clinical signs include irritability, lethargy, coma, and vomiting (summary by Gibson et al., 1988).

44. Formation of 3-Methyl-Glutarate
   H+ + NADPH + 3-Methyl-Glutaconate -> NADP+ + 3-Methyl-Glutarate  (cytosol)
   Evidence: PMID 20882351, 21050883

45. Formation of 3-Hydroxy-Isovalerate
   H2O + 3-Hydroxyisovaleryl Coenzyme A -> H+ + CoA + 3-Hydroxyisovaleric Acid  (mitochondrion)
   Evidence: PMID 4684367, 7116632
   Note: 3-OH-isovalerate, another major metabolite, is derived through the action of a crtonase on 3-methyl-crotonyl-CoA and the subsequent hydrolysis of the CoA-ester. There is increased excretion of lactate, glutarate, 3-hydroxyisovalerate and 3-methylglutaconate during clinical episodes of propionic acidemia